Bordbar2010_Macrophage_Metabolism (BioModels MODEL1011090001): genome-scale metabolic model of Homo sapiens
Publication: PMID 20959820
This is the genome scale metabolic reconstruction of the human alveloar macrophage, iAB-AMØ-1410, described in the article:
Insight into human alveolar macrophage and M. tuberculosis interactions via metabolic reconstructions.
Bordbar A, Lewis NE, Schellenberger J, Palsson BØ, Jamshidi N. Mol Syst Biol. 2010 Oct 19;6:422. PMID: 20959820 , DOI: 10.1038/msb.2010.68
Metabolic coupling of Mycobacterium tuberculosis to its host is foundational to its pathogenesis. Computational genome-scale metabolic models have shown utility in integrating -omic as well as physiologic data for systemic, mechanistic analysis of metabolism. To date, integrative analysis of host-pathogen interactions using in silico mass-balanced, genome-scale models has not been performed. We, therefore, constructed a cell-specific alveolar macrophage model, iAB-AMØ-1410, from the global human metabolic reconstruction, Recon 1. The model successfully predicted experimentally verified ATP and nitric oxide production rates in macrophages. This model was then integrated with an M. tuberculosis H37Rv model, iNJ661, to build an integrated host-pathogen genome-scale reconstruction, iAB-AMØ-1410-Mt-661. The integrated host-pathogen network enables simulation of the metabolic changes during infection. The resulting reaction activity and gene essentiality targets of the integrated model represent an altered infectious state. High-throughput data from infected macrophages were mapped onto the host-pathogen network and were able to describe three distinct pathological states. Integrated host-pathogen reconstructions thus form a foundation upon which understanding the biology and pathophysiology of infections can be developed.
This model was downloaded from the supplementary materials ( link ) to the article. To make this file valid SBML the units of all parameters where changed from mmole per gDW per hour to mmole per hour and the empty reactions with the ids R_EX_retpalm_LPAREN_e_RPAREN_ were removed. The model can be used eg. fpr FBA with the COBRA toolbox , amongst others.

The model has 3393 reactions, 2572 metabolites and 0 genes. Metabolites by compartment: cytoplasm 896, extracellular 383, mitochondrion 373, Golgi 267, lysosome 216, endoplasmic_reticulum 216, peroxisome 128, nucleus 93.

Subsystems (reactions, genes):
- Reactions with no subsystem: 1826, 0
- Transport reactions: 1157, 0
- Exchange and demand reactions: 410, 0

Biomass reaction biomass_mac: 0.396559 ala-L + 0.0114991 Lysophosphatidic acid (homo sapiens) + 0.0486641 AMP C10H12N5O7P + 0.325725 arg-L + 0.215408 asn-L + 0.282759 asp-L + 25.1735 ATP C10H12N5O13P3 + 0.020931 Chsterol c + 0.0423732 CMP C9H12N3O8P + 0.127154 cys-L + 0.0036682 Diacylglycerol (homo sapiens) + 0.0214953 DAMP C10H12N5O6P + 0.0149374 DCMP C9H12N3O7P + 0.0149374 DGMP C10H12N5O7P + 0.0214953 DTMP C10H13N2O8P + 0.280437 gln-L + 0.424429 glu-L + 0.366948 Glycine + 0.528028 Glycogen, structure 2 (glycogenin-1,6-{7[1,4-Glc], 4[1,4-Glc]}) + 0.0437109 GMP C10H12N5O8P + 25.1735 H2O + 0.00485078 Hexadecanoate (n-C16:0) + 0.00122229 Hexadecenoate (n-C16:1) + 0.153863 his-L + 0.259535 ile-L + 0.580614 leu-L + 0.351852 lys-L + 0.126574 met-L + 0.00473671 Octadecanoate (n-C18:0) + 0.00385312 Octadecenoate (n-C18:1) + 0.00374169 Phosphatidylinositol (homo sapiens) + 0.0315271 Phosphatidylcholine (homo sapiens) + 0.0211071 Phosphatidylethanolamine (homo sapiens) + 0.00891802 Phosphatidylglycerol (homo sapiens) + 0.214247 phe-L + 0.346627 pro-L + 0.00102465 Phosphatidylserine (homo sapiens) + 0.476684 ser-L + 0.00704971 Sphingomyelin (homo sapiens) + 0.00274244 Triacylglycerol (homo sapiens) + 0.303661 thr-L + 0.0696737 trp-L + 0.00136164 Tetradecanoate (n-C14:0) + 0.156185 tyr-L + 0.0460248 UMP C9H11N2O9P + 0.347207 val-L => 25.1735 ADP C10H12N5O10P2 + 25.1735 H+ + 25.1735 Phosphate